Protein: Gpm6a (glycoprotein m6a)
Species: Rattus norvegicus
Database: PhosphoSitePlus regulatory sites
Protein type: Cell surface; Channel, calcium; Membrane protein, integral; Membrane protein, multi-pass
UniProt: Q812E9

Modified sites with a known effect (2):
- T10 phosphorylation: ENMEEGQtQKGCFEC | function: activity, induced | PMID 12359212
- S267 phosphorylation: QELHDIHsTRSKERL | function: activity, induced | PMID 12359212
